oleandomycin biosynthesis

Source: MetaCyc pathway diagram

Identifier: PWY-6971

Processes:
1. 6 (S)-methylmalonyl-CoA + acetyl-CoA + 6 NADPH + H+ => 6 CO2 + H2O + 8,8a-deoxyoleandolide + 7 coenzyme A + 6 NADP+
   catalysed by: OlePKS (8,8a-deoxyoleandolide synthase OleA3 subunit, 8,8a-deoxyoleandolide synthase OleA1 subunit, 8,8a-deoxyoleandolide synthase OleA2 subunit)
2. 8,8a-deoxyoleandolide + O2 => H2O + oleandolide
   catalysed by: OleP
3. oleandolide + dTDP-L-olivose => dTDP + L-olivosyl-oleandolide + H+
   catalysed by: oleandolide olivosyltransferase
4. L-olivosyl-oleandolide + SAM => H+ + L-oleandrosyl-oleandolide + SAH
   catalysed by: OleY
5. L-oleandrosyl-oleandolide + dTDP-D-desosamine => dTDP + H+ + oleandomycin
   catalysed by: L-oleandrosyl-oleandolide desosaminyltransferase
